MNXR111345: (-)-maackiain:NADP+ 2'-oxidoreductase

Reaction: H(+) (MNXM1) + (-)-Sophorol (MNXM5353) + NADPH (MNXM738702) = NADP(+) (MNXM5) + (-)-maackiain (MNXM734438) + H2O (WATER)
Mass and charge balanced.
Compounds:
- H(+) (MNXM1; mnx:PROTON), H, charge 1, SMILES [H+]
- (-)-Sophorol (MNXM5353; chebi:80395), C16H12O6, charge 0, SMILES O=C1C2=CC=C(O)C=C2OC[C@H]1C1=C(O)C=C2OCOC2=C1
- NADPH (MNXM738702; chebi:57783), C21H26N7O17P3, charge -4, SMILES NC(=O)C1=CN([C@@H]2O[C@H](COP(=O)([O-])OP(=O)([O-])OC[C@H]3O[C@@H](N4C=NC5=C4N=CN=C5N)[C@H](OP(=O)([O-])[O-])[C@@H]3O)[C@@H](O)[C@H]2O)C=CC1
- NADP(+) (MNXM5; chebi:58349), C21H25N7O17P3, charge -3, SMILES NC(=O)C1=CC=C[N+]([C@@H]2O[C@H](COP(=O)([O-])OP(=O)([O-])OC[C@H]3O[C@@H](N4C=NC5=C4N=CN=C5N)[C@H](OP(=O)([O-])[O-])[C@@H]3O)[C@@H](O)[C@H]2O)=C1
- (-)-maackiain (MNXM734438; chebi:99), C16H12O5, charge 0, SMILES OC1=CC2=C(C=C1)[C@@H]1OC3=CC4=C(C=C3[C@@H]1CO2)OCO4
- H2O (WATER; mnx:WATER), H2O, charge 0, SMILES [H]O[H]
EC numbers: 1.1.1.246 (Transferred entry: 1.1.1.348 and 4.2.1.139)

The same reaction in each source database:
- KEGG R07752 ((-)-maackiain:NADP+ 2'-oxidoreductase): (-)-Sophorol + NADPH + H+ <=> (-)-Maackiain + NADP+ + H2O
- ModelSEED rxn07566 ((-)-maackiain:NADP+ 2'-oxidoreductase; R07752): NADPH + H+ + (-)-Sophorol = H2O + NADP + (-)-Maackiain
